YEN1 (SGD:S000000843)
GO-CAM causal activity model. Organism: Saccharomyces cerevisiae S288C.

Annotated activities:
- YEN1 has crossover junction DNA endonuclease activity [direct assay: PMID 19020614]
- YEN1 acts in DNA damage response [genetic interaction: PMID 20106725]
- YEN1 acts in DNA repair [genetic interaction: PMID 20106725]
Other statements:
- YEN1 (located in cytoplasm) [direct assay: PMID 19520826]
- YEN1 (located in nucleus) [direct assay: PMID 19520826]